coriander oil
Homo sapiens, Comparative Toxicogenomics Database, MeSH C000614311

Coriander oil results in increased expression of mRNA:
- ABCB1, CYP2B6, CYP3A4, NR1I2 (PMID 30071242)

Interactions in context:
- NR1I2 protein affects the reaction [coriander oil results in increased expression of CYP3A4 mRNA] (PMID 30071242)
- coriander oil inhibits the reaction [Rifampin results in increased expression of NR1I2 mRNA] (PMID 30071242)
